(R)-NADPHX (cpd24196) in ModelSEED biochemistry

formula C21H28N7O18P3, charge -4, mass 763.0; SMILES NC(=O)C1=CN([C@@H]2O[C@H](COP(=O)([O-])OP(=O)([O-])OC[C@H]3O[C@@H](n4cnc5c(N)ncnc54)[C@H](OP(=O)([O-])[O-])[C@@H]3O)[C@@H](O)[C@H]2O)[C@H](O)CC1; InChIKey SZKXTJUOKARGIY-MTKBYBFRSA-J

Synonyms: (6R)-6beta-Hydroxy-1,4,5,6-tetrahydronicotinamide-adenine dinucleotide phosphate; (6R)-NADPHX; (R)-NADPH-hydrate

KEGG C20483; MetaCyc CPD-14133; ChEBI 64077

Formed in:
- H2O + NADPH <=> (R)-NADPHX (rxn54278)
Consumed in:
- (R)-NADPHX <=> (6S)-6-beta-Hydroxy-1,4,5,6-tetrahydronicotinamide-adenine dinucleotide 2'-phosphate (rxn23415, EC 5.1.99.-, 5.1.99.6)